PSG6 (Homo sapiens): relations recorded in Comparative Toxicogenomics Database

PSG6 is affected by 2,2',4,4'-Tetrabromodiphenyl ether [PMID 31675489]; 2,4,6-tribromophenol [PMID 31675489]; aflatoxin B1 [PMID 27153756]; avobenzone [PMID 31016361]; benzo[a]pyrene [PMID 27901495]; benzo[a]pyrene diol epoxide I [PMID 20382639]; beta-naphthoflavone [PMID 32858204]; bisphenol F [PMID 31601247]; crocidolite asbestos [PMID 25351596]; ethylparaben [PMID 37690743]; formaldehyde [PMID 27664576]; fulvestrant [PMID 31601247]; lead(0) [PMID 19921347]; methylarsonous acid [PMID 23487506]; potassium chromate [PMID 22714537]; silicon dioxide [PMID 25351596]; sulindac sulfide [PMID 12734198].